4-tert-Butylphenol
KEGG compound C14200
Also called: Butylphen

Properties
* Formula: C10H14O
* Exact mass: 150.1045
* Mol weight: 150.22

Comment
* 2-tert-Butylphenol
* 3-tert-Butylphenol

Cross-references
* CAS: 98-54-4
* PubChem: 7847010
* ChEBI: 34444
* NIKKAJI: J3.579C
